Aroclors
Homo sapiens, Comparative Toxicogenomics Database, MeSH D001140

Aroclors results in decreased activity of protein:
- AR (PMID 11403899)

Effects on cell and tissue processes:
- [[Aroclors co-treated with Glutathione co-treated with Uridine Diphosphate Glucuronic Acid co-treated with Phosphoadenosine Phosphosulfate] results in increased xenobiotic metabolic process] inhibits the reaction [4-cumylphenol inhibits the reaction [Stanozolol binds to and results in increased activity of AR protein]], in Bone and Bones, Cell Line, Tumor (PMID 29162470)
- [[Aroclors co-treated with Glutathione co-treated with Uridine Diphosphate Glucuronic Acid co-treated with Phosphoadenosine Phosphosulfate] results in increased xenobiotic metabolic process] inhibits the reaction [4-tert-octylphenol binds to and results in increased activity of ESR1 protein], in Bone and Bones, Cell Line, Tumor (PMID 29162470)
- [[Aroclors co-treated with Glutathione co-treated with Uridine Diphosphate Glucuronic Acid co-treated with Phosphoadenosine Phosphosulfate] results in increased xenobiotic metabolic process] inhibits the reaction [4-tert-octylphenol inhibits the reaction [Stanozolol binds to and results in increased activity of AR protein]], in Bone and Bones, Cell Line, Tumor (PMID 29162470)
- [[Aroclors co-treated with Glutathione co-treated with Uridine Diphosphate Glucuronic Acid co-treated with Phosphoadenosine Phosphosulfate] results in increased xenobiotic metabolic process] inhibits the reaction [Aroclors promotes the reaction [Methoxychlor binds to and results in increased activity of ESR1 protein]], in Bone and Bones, Cell Line, Tumor (PMID 29162470)
- [[Aroclors co-treated with Glutathione co-treated with Uridine Diphosphate Glucuronic Acid co-treated with Phosphoadenosine Phosphosulfate] results in increased xenobiotic metabolic process] inhibits the reaction [Aroclors promotes the reaction [Methoxychlor inhibits the reaction [Stanozolol binds to and results in increased activity of AR protein]]], in Bone and Bones, Cell Line, Tumor (PMID 29162470)
- [[Aroclors co-treated with Glutathione co-treated with Uridine Diphosphate Glucuronic Acid co-treated with Phosphoadenosine Phosphosulfate] results in increased xenobiotic metabolic process] inhibits the reaction [Aroclors promotes the reaction [Norethynodrel binds to and results in increased activity of ESR1 protein]], in Bone and Bones, Cell Line, Tumor (PMID 29162470)
- [[Aroclors co-treated with Glutathione co-treated with Uridine Diphosphate Glucuronic Acid co-treated with Phosphoadenosine Phosphosulfate] results in increased xenobiotic metabolic process] inhibits the reaction [Aroclors results in increased susceptibility to Flutamide], in Bone and Bones, Cell Line, Tumor (PMID 29162470)
- [[Aroclors co-treated with Glutathione co-treated with Uridine Diphosphate Glucuronic Acid co-treated with Phosphoadenosine Phosphosulfate] results in increased xenobiotic metabolic process] inhibits the reaction [[Aroclors results in increased susceptibility to Flutamide] which results in increased activity of ESR1 protein], in Bone and Bones, Cell Line, Tumor (PMID 29162470)
- [[Aroclors co-treated with Glutathione co-treated with Uridine Diphosphate Glucuronic Acid co-treated with Phosphoadenosine Phosphosulfate] results in increased xenobiotic metabolic process] inhibits the reaction [Aroclors results in increased susceptibility to Ketoconazole], in Bone and Bones, Cell Line, Tumor (PMID 29162470)
- [[Aroclors co-treated with Glutathione co-treated with Uridine Diphosphate Glucuronic Acid co-treated with Phosphoadenosine Phosphosulfate] results in increased xenobiotic metabolic process] inhibits the reaction [[Aroclors results in increased susceptibility to Ketoconazole] which results in increased activity of ESR1 protein], in Bone and Bones, Cell Line, Tumor (PMID 29162470)
- [[Aroclors co-treated with Glutathione co-treated with Uridine Diphosphate Glucuronic Acid co-treated with Phosphoadenosine Phosphosulfate] results in increased xenobiotic metabolic process] inhibits the reaction [Aroclors results in increased susceptibility to Linuron], in Bone and Bones, Cell Line, Tumor (PMID 29162470)
- [[Aroclors co-treated with Glutathione co-treated with Uridine Diphosphate Glucuronic Acid co-treated with Phosphoadenosine Phosphosulfate] results in increased xenobiotic metabolic process] inhibits the reaction [[Aroclors results in increased susceptibility to Linuron] which results in increased activity of ESR1 protein], in Bone and Bones, Cell Line, Tumor (PMID 29162470)
- [[Aroclors co-treated with Glutathione co-treated with Uridine Diphosphate Glucuronic Acid co-treated with Phosphoadenosine Phosphosulfate] results in increased xenobiotic metabolic process] inhibits the reaction [Aroclors results in increased susceptibility to Spironolactone], in Bone and Bones, Cell Line, Tumor (PMID 29162470)
- [[Aroclors co-treated with Glutathione co-treated with Uridine Diphosphate Glucuronic Acid co-treated with Phosphoadenosine Phosphosulfate] results in increased xenobiotic metabolic process] inhibits the reaction [[Aroclors results in increased susceptibility to Spironolactone] which results in increased activity of ESR1 protein], in Bone and Bones, Cell Line, Tumor (PMID 29162470)
- [[Aroclors co-treated with Glutathione co-treated with Uridine Diphosphate Glucuronic Acid co-treated with Phosphoadenosine Phosphosulfate] results in increased xenobiotic metabolic process] inhibits the reaction [Aroclors results in increased susceptibility to vinclozolin], in Bone and Bones, Cell Line, Tumor (PMID 29162470)
- [[Aroclors co-treated with Glutathione co-treated with Uridine Diphosphate Glucuronic Acid co-treated with Phosphoadenosine Phosphosulfate] results in increased xenobiotic metabolic process] inhibits the reaction [[Aroclors results in increased susceptibility to vinclozolin] which results in increased activity of ESR1 protein], in Bone and Bones, Cell Line, Tumor (PMID 29162470)
- [[Aroclors co-treated with Glutathione co-treated with Uridine Diphosphate Glucuronic Acid co-treated with Phosphoadenosine Phosphosulfate] results in increased xenobiotic metabolic process] inhibits the reaction [bisphenol A binds to and results in increased activity of ESR1 protein], in Bone and Bones, Cell Line, Tumor (PMID 29162470)
- [[Aroclors co-treated with Glutathione co-treated with Uridine Diphosphate Glucuronic Acid co-treated with Phosphoadenosine Phosphosulfate] results in increased xenobiotic metabolic process] inhibits the reaction [bisphenol A inhibits the reaction [Stanozolol binds to and results in increased activity of AR protein]], in Bone and Bones, Cell Line, Tumor (PMID 29162470)
- [[Aroclors co-treated with Glutathione co-treated with Uridine Diphosphate Glucuronic Acid co-treated with Phosphoadenosine Phosphosulfate] results in increased xenobiotic metabolic process] inhibits the reaction [Estradiol binds to and results in increased activity of ESR1 protein], in Bone and Bones, Cell Line, Tumor (PMID 29162470)
- [[Aroclors co-treated with Glutathione co-treated with Uridine Diphosphate Glucuronic Acid co-treated with Phosphoadenosine Phosphosulfate] results in increased xenobiotic metabolic process] inhibits the reaction [Genistein binds to and results in increased activity of ESR1 protein], in Bone and Bones, Cell Line, Tumor (PMID 29162470)
- [[Aroclors co-treated with Glutathione co-treated with Uridine Diphosphate Glucuronic Acid co-treated with Phosphoadenosine Phosphosulfate] results in increased xenobiotic metabolic process] inhibits the reaction [Hexestrol binds to and results in increased activity of ESR1 protein], in Bone and Bones, Cell Line, Tumor (PMID 29162470)
- [[Aroclors co-treated with Glutathione co-treated with Uridine Diphosphate Glucuronic Acid co-treated with Phosphoadenosine Phosphosulfate] results in increased xenobiotic metabolic process] inhibits the reaction [kaempferol binds to and results in increased activity of ESR1 protein], in Bone and Bones, Cell Line, Tumor (PMID 29162470)
- [[Aroclors co-treated with Glutathione co-treated with Uridine Diphosphate Glucuronic Acid co-treated with Phosphoadenosine Phosphosulfate] results in increased xenobiotic metabolic process] promotes the reaction [Aroclors inhibits the reaction [4-cumylphenol binds to and results in increased activity of ESR1 protein]], in Bone and Bones, Cell Line, Tumor (PMID 29162470)
- [[Aroclors co-treated with Glutathione co-treated with Uridine Diphosphate Glucuronic Acid co-treated with Phosphoadenosine Phosphosulfate] results in increased xenobiotic metabolic process] promotes the reaction [Aroclors inhibits the reaction [4-tert-octylphenol binds to and results in increased activity of ESR1 protein]], in Bone and Bones, Cell Line, Tumor (PMID 29162470)
- [[Aroclors co-treated with Glutathione co-treated with Uridine Diphosphate Glucuronic Acid co-treated with Phosphoadenosine Phosphosulfate] results in increased xenobiotic metabolic process] promotes the reaction [Aroclors inhibits the reaction [butylbenzyl phthalate binds to and results in increased activity of ESR1 protein]], in Bone and Bones, Cell Line, Tumor (PMID 29162470)
- [[Aroclors co-treated with Glutathione co-treated with Uridine Diphosphate Glucuronic Acid co-treated with Phosphoadenosine Phosphosulfate] results in increased xenobiotic metabolic process] promotes the reaction [Aroclors inhibits the reaction [ethyl-p-hydroxybenzoate binds to and results in increased activity of ESR1 protein]], in Bone and Bones, Cell Line, Tumor (PMID 29162470)
- [[Aroclors co-treated with Glutathione co-treated with Uridine Diphosphate Glucuronic Acid co-treated with Phosphoadenosine Phosphosulfate] results in increased xenobiotic metabolic process] promotes the reaction [Aroclors inhibits the reaction [Testosterone inhibits the reaction [Stanozolol binds to and results in increased activity of ESR1 protein]]], in Bone and Bones, Cell Line, Tumor (PMID 29162470)
- [Aroclors results in increased xenobiotic metabolic process] inhibits the reaction [4-cumylphenol binds to and results in increased activity of ESR1 protein], in Bone and Bones, Cell Line, Tumor (PMID 29162470)
- [Aroclors results in increased xenobiotic metabolic process] inhibits the reaction [4-tert-octylphenol binds to and results in increased activity of ESR1 protein], in Bone and Bones, Cell Line, Tumor (PMID 29162470)
- [Aroclors results in increased xenobiotic metabolic process] inhibits the reaction [butylbenzyl phthalate binds to and results in increased activity of ESR1 protein], in Bone and Bones, Cell Line, Tumor (PMID 29162470)
- [Aroclors results in increased xenobiotic metabolic process] inhibits the reaction [butylbenzyl phthalate inhibits the reaction [Stanozolol binds to and results in increased activity of AR protein]], in Bone and Bones, Cell Line, Tumor (PMID 29162470)
- [Aroclors results in increased xenobiotic metabolic process] inhibits the reaction [Diethylstilbestrol binds to and results in increased activity of ESR1 protein], in Bone and Bones, Cell Line, Tumor (PMID 29162470)
- [Aroclors results in increased xenobiotic metabolic process] inhibits the reaction [Estradiol inhibits the reaction [Stanozolol binds to and results in increased activity of AR protein]], in Bone and Bones, Cell Line, Tumor (PMID 29162470)
- [Aroclors results in increased xenobiotic metabolic process] inhibits the reaction [ethyl-p-hydroxybenzoate binds to and results in increased activity of ESR1 protein], in Bone and Bones, Cell Line, Tumor (PMID 29162470)
- [Aroclors results in increased xenobiotic metabolic process] inhibits the reaction [ethyl-p-hydroxybenzoate inhibits the reaction [Stanozolol binds to and results in increased activity of AR protein]], in Bone and Bones, Cell Line, Tumor (PMID 29162470)
- [Aroclors results in increased xenobiotic metabolic process] inhibits the reaction [Spironolactone inhibits the reaction [Stanozolol binds to and results in increased activity of AR protein]], in Bone and Bones, Cell Line, Tumor (PMID 29162470)
- [Aroclors results in increased xenobiotic metabolic process] promotes the reaction [Flutamide inhibits the reaction [Stanozolol binds to and results in increased activity of ESR1 protein]], in Bone and Bones, Cell Line, Tumor (PMID 29162470)
- [Aroclors results in increased xenobiotic metabolic process] promotes the reaction [Methoxychlor binds to and results in increased activity of ESR1 protein], in Bone and Bones, Cell Line, Tumor (PMID 29162470)
- [Aroclors results in increased xenobiotic metabolic process] promotes the reaction [Nandrolone binds to and results in increased activity of ESR1 protein], in Bone and Bones, Cell Line, Tumor (PMID 29162470)
- [Aroclors results in increased xenobiotic metabolic process] promotes the reaction [Norethynodrel binds to and results in increased activity of ESR1 protein], in Bone and Bones, Cell Line, Tumor (PMID 29162470)
- [Aroclors results in increased xenobiotic metabolic process] promotes the reaction [Tamoxifen inhibits the reaction [Estradiol binds to and results in decreased activity of ESR1 protein]], in Bone and Bones, Cell Line, Tumor (PMID 29162470)
- [Aroclors results in increased xenobiotic metabolic process] promotes the reaction [Testosterone binds to and results in increased activity of ESR1 protein], in Bone and Bones, Cell Line, Tumor (PMID 29162470)
- [Aroclors results in increased xenobiotic metabolic process] which results in increased susceptibility to Atrazine, in Bone and Bones, Cell Line, Tumor (PMID 29162470)
- [[Aroclors results in increased xenobiotic metabolic process] which results in increased susceptibility to Atrazine] which results in increased activity of ESR1 protein, in Bone and Bones, Cell Line, Tumor (PMID 29162470)
- [Aroclors results in increased xenobiotic metabolic process] which results in increased susceptibility to Flutamide, in Bone and Bones, Cell Line, Tumor (PMID 29162470)
- [[Aroclors results in increased xenobiotic metabolic process] which results in increased susceptibility to Flutamide] which results in increased activity of ESR1 protein, in Bone and Bones, Cell Line, Tumor (PMID 29162470)
- [Aroclors results in increased xenobiotic metabolic process] which results in increased susceptibility to Ketoconazole, in Bone and Bones, Cell Line, Tumor (PMID 29162470)
- [[Aroclors results in increased xenobiotic metabolic process] which results in increased susceptibility to Ketoconazole] which results in increased activity of ESR1 protein, in Bone and Bones, Cell Line, Tumor (PMID 29162470)
- [Aroclors results in increased xenobiotic metabolic process] which results in increased susceptibility to Linuron, in Bone and Bones, Cell Line, Tumor (PMID 29162470)
- [[Aroclors results in increased xenobiotic metabolic process] which results in increased susceptibility to Linuron] which results in increased activity of ESR1 protein, in Bone and Bones, Cell Line, Tumor (PMID 29162470)
- [Aroclors results in increased xenobiotic metabolic process] which results in increased susceptibility to Spironolactone, in Bone and Bones, Cell Line, Tumor (PMID 29162470)
- [[Aroclors results in increased xenobiotic metabolic process] which results in increased susceptibility to Spironolactone] which results in increased activity of ESR1 protein, in Bone and Bones, Cell Line, Tumor (PMID 29162470)
- [Aroclors results in increased xenobiotic metabolic process] which results in increased susceptibility to vinclozolin, in Bone and Bones, Cell Line, Tumor (PMID 29162470)
- [[Aroclors results in increased xenobiotic metabolic process] which results in increased susceptibility to vinclozolin] which results in increased activity of ESR1 protein, in Bone and Bones, Cell Line, Tumor (PMID 29162470)
